A lipid-related gene of Mus musculus (LIPID MAPS Proteome Database).

EC Number: 1.11.1.9
Summary: This gene product belongs to the glutathione peroxidase family, which functions in the detoxification of hydrogen peroxide. It contains a selenocysteine (Sec) residue at its active site. The selenocysteine is encoded by the UGA codon, which normally signals translation termination. The 3' UTR of Sec-containing genes have a common stem-loop structure, the sec insertion sequence (SECIS), which is necessary for the recognition of UGA as a Sec codon rather than as a stop signal. Knockout studies in mice indicate that mRNA expression and activity of this enzyme are induced by luminal microflora, suggesting a role for this peroxidase in preventing inflammation in the GI tract. [provided by RefSeq, Jul 2008]
Catalytic Activity: 2 glutathione + H(2)O(2) = glutathione disulfide + 2 H(2)O.
Similarity: Belongs to the glutathione peroxidase family. {ECO:0000305}.
Subcellular Location: Cytoplasm {ECO:0000250}.
Subunit: Homotetramer. {ECO:0000250}.
KEGG pathways: Thyroid hormone synthesis
GO function: glutathione peroxidase activity (IMP)
GO process: interaction with symbiont (IGI); negative regulation of inflammatory response to antigenic stimulus (IGI); response to oxidative stress (IEA); response to symbiotic bacterium (IGI); temperature homeostasis (IGI)
GO component: cytosol (TAS); extracellular vesicular exosome (IEA)
Domains: Glutathione peroxidase; Glutathione peroxidase active site; Glutathione peroxidase conserved site; Thioredoxin-like fold

Together, these records describe Gpx2, glutathione peroxidase 2 (Mus musculus).